Type: protein
Organism: Homo sapiens

Targets:
- [this protein] up-regulates Apoptosis (phenotype) (indirect). PMID 11175361
- [this protein] increases the expression of ITGA11. PMID 16300938
- [this protein] down-regulates the activity of GFI1 by binding. PMID 17213822
- [this protein] increases the expression of ABCB1 by transcriptional regulation (indirect). PMID 20392592
- [this protein] increases the expression of ATP2A3 by transcriptional regulation. PMID 12119294
- [this protein] increases the expression of CD8A by transcriptional regulation (indirect). PMID 8413295
- [this protein] increases the expression of ECE1 by transcriptional regulation (indirect). PMID 9595399
- [this protein] up-regulates the quantity of FOS by transcriptional regulation. PMID 1722028
- [this protein] increases the expression of GP6 by transcriptional regulation (indirect). PMID 12377757
- [this protein] increases the expression of MMP13 by transcriptional regulation (indirect). PMID 22270366
- [this protein] increases the expression of MMP9 by transcriptional regulation (indirect). PMID 22270366
- [this protein] increases the expression of MUC4 by transcriptional regulation. PMID 19757157
- [this protein] increases the expression of SLC26A3 by transcriptional regulation (indirect). PMID 7935445
- [this protein] increases the expression of TBX22 by transcriptional regulation. PMID 25373698
- [this protein] increases the expression of TBXAS1 by transcriptional regulation (indirect). PMID 14586398
- [this protein] increases the expression of TNC by transcriptional regulation. PMID 15001984
- [this protein] increases the expression of VWF by transcriptional regulation (indirect). PMID 9444957
- [this protein] represses the expression of BAX by transcriptional regulation (indirect). PMID 17213822

Regulator: ETS1
Identifier: P14921
Protein name: Protein C-ets-1